Aldose (cpd11854) in ModelSEED biochemistry

formula C2H3O2R, charge 0, mass 60.0; SMILES *C(=O)CO

KEGG C01370

Formed in:
- NAD + Alditol <=> NADH + H+ + Aldose (rxn06252, EC 1.1.1.21)
- NADP + Alditol <=> NADPH + H+ + Aldose (rxn06253, EC 1.1.1.21)